Glycerophospholipid metabolism in Onion yellows phytoplasma (strain OY-M)

Class: Membrane lipid metabolism

Member: Glycerol-3-phosphate dehydrogenase [NAD(P)+], gene gpsA (PAM_241), UniProt P61745, EC 1.1.1.94
  dihydroxyacetone phosphate + NADH + H(+) => sn-glycerol 3-phosphate + NAD(+) [RHEA:11092]
  dihydroxyacetone phosphate + NADPH + H(+) => sn-glycerol 3-phosphate + NADP(+) [RHEA:11096]
  Location: Cytoplasm
  Evidence for the pathway: by sequence model
